Cobalamin regulon
Prosthecochloris aestuarii DSM 271, RegPrecise 3

Biological process: Cobalamin biosynthesis
Effector: Adenosylcobalamin
Regulator family: RF00174
Regulog: Cobalamin - Chlorobiales
Regulator type: RNA regulatory element
Size: 34 genes in 7 operons
Method: comparative genomics reconstruction; positions are relative to the first gene's start codon

Regulated operons:
Operon btuB3-btuC2-btuD2-btuF2
  Element: ATTGTTCTTTCTCGA... at -476 (score 74.9)
  btuB3 (Paes_1282): Vitamin B12 transporter BtuB3
  btuC2 (Paes_1283): Vitamin B12 ABC transporter, permease component
  btuD2 (Paes_1284): Vitamin B12 ABC transporter, ATPase component
  btuF2 (Paes_1285): Vitamin B12 ABC transporter, B12-binding component
Operon metE
  Element: TTTCTTATTGGTGAA... at -197 (score 97.6)
  metE (Paes_1272): 5-methyltetrahydropteroyltriglutamate--homocysteine methyltransferase (EC 2.1.1.14)
Operon btuB4
  Element: GTGATTTTGTAAACC... at -243 (score 93.6)
  btuB4 (Paes_1274): Outer membrane vitamin B12 receptor BtuB
Operon btuB7-Paes_1300-btuF-btuC-btuD-btuF2-cbiZ-PF00795-cobA-cbiK-cbiL-cbiHC-cbiET-cbiGF-cbiJ-cbiD
  Element: TGTTCTTTCGCTTGT... at -518 (score 81.9)
  btuB7 (Paes_1301): Outer membrane vitamin B12 receptor BtuB
  Paes_1300: 4Fe-4S ferredoxin iron-sulfur binding domain protein
  btuF (Paes_1299): Vitamin B12 ABC transporter, B12-binding component BtuF
  btuC (Paes_1298): Vitamin B12 ABC transporter, permease component BtuC
  btuD (Paes_1297): Vitamin B12 ABC transporter, ATPase component BtuD
  btuF2 (Paes_1296): Vitamin B12 ABC transporter, B12-binding component BtuF
  cbiZ (Paes_1295): Adenosylcobinamide amidohydrolase (EC 3.5.1.90)
  PF00795 (Paes_1294): Nitrilase/cyanide hydratase and apolipoprotein N-acyltransferase family protein
  cobA (Paes_1293): Uroporphyrinogen-III methyltransferase (EC 2.1.1.107)
  cbiK (Paes_1292): Sirohydrochlorin cobaltochelatase CbiK (EC 4.99.1.3)
  cbiL (Paes_1291): Cobalt-precorrin-2 C20-methyltransferase (EC 2.1.1.130)
  cbiHC (Paes_1290): Cobalt-precorrin-3b C17-methyltransferase / Cobalt-precorrin-8x methylmutase (EC 5.4.1.2)
  cbiET (Paes_1289): Cobalt-precorrin-6y C5-methyltransferase (EC 2.1.1.-) / Cobalt-precorrin-6y C15-methyltransferase [decarboxylating] (EC 2.1.1.-)
  cbiGF (Paes_1288): Cobalamin biosynthesis protein CbiG / Cobalt-precorrin-4 C11-methyltransferase (EC 2.1.1.133)
  cbiJ (Paes_1287): Precorrin-6x reductase CbiJ (EC 1.3.1.54)
  cbiD (Paes_1286): Cobalt-precorrin-6 synthase, anaerobic
Operon nrdD-nrdG
  Element: TTGTATTGGGGAAGC... at -355 (score 94.1)
  nrdD (Paes_0906): Ribonucleotide reductase of class III (anaerobic), large subunit (EC 1.17.4.2)
  nrdG (Paes_0907): Ribonucleotide reductase of class III (anaerobic), activating protein (EC 1.97.1.4)
Operon porB-pduO-cbiA
  Element: GATATCAGAAATACT... at -440 (score 93.8)
  porB (Paes_0325): Predicted porin, Gram-negative type
  pduO (Paes_0326): Cob(I)alamin adenosyltransferase PduO (EC 2.5.1.17)
  cbiA (Paes_0327): Cobyrinic acid a,c-diamide synthase CbiA
Operon btuB7-bluB-cbiP-cobD-cbiB-btuC-btuD
  Element: TGTTCTTTCTCTTGT... at -454 (score 76.5)
  btuB7 (Paes_1271): Outer membrane vitamin B12 receptor BtuB
  bluB (Paes_1270): Cob(II)yrinic acid a,c-diamide reductase
  cbiP (Paes_1269): Cobyric acid synthase
  cobD (Paes_1268): L-threonine 3-O-phosphate decarboxylase (EC 4.1.1.81)
  cbiB (Paes_1267): Adenosylcobinamide-phosphate synthase
  btuC (Paes_1266): Vitamin B12 ABC transporter, permease component BtuC
  btuD (Paes_1265): Vitamin B12 ABC transporter, ATPase component BtuD
